*Galactose metabolism in Trypanosoma cruzi Dm28c
Subsystem of iIS312_Trypomastigote, a genome-scale metabolic model of Trypanosoma cruzi Dm28c. It holds 4 reactions and 5 genes.

1. UTP-glucose-1-phosphate uridylyltransferase (irreversible) (GALUi), EC 2.7.7.9, 2.7.7.64
   D-Glucose 1-phosphate + H+ + UTP ⇌ Diphosphate + UDPglucose  (cytosol)
   Genes: TCDM_02411

2. Galactokinase (GALKx)
   ATP C10H12N5O13P3 + D-Galactose → ADP C10H12N5O10P2 + Alpha-D-Galactose 1-phosphate + H+  (peroxisome/glyoxysome)
   Genes: TCDM_00121 or TCDM_00228

3. UDPglucose 4-epimerase (UDPG4Ex)
   UDPglucose ⇌ UDPgalactose  (peroxisome/glyoxysome)
   Genes: TCDM_01584

4. UDPgalactopyranose mutase (UDPGALM), EC 5.4.99.9
   UDPgalactose → UDP-D-galacto-1,4-furanose  (cytosol)
   Genes: TCDM_02308